Structure and biosynthesis of GNPs
Glycogenomics as a mass spectrometry-guided genome-mining method for microbial glycosylated molecules. Roland D. Kersten, et al. Proc Natl Acad Sci U S A. 2013 Nov 19;110(47):E4407-E4416. PMC3839717, F1

Structure and biosynthesis of GNPs. (A) Selected GNP structures exemplify the diverse biosynthetic origin of the aglycone (black). (B) The simplified genetic organization of the avermectin biosynthetic pathway shows that it can be differentiated into aglycone biosynthetic genes (gray) and sugar biosynthetic genes (red). In a deoxysugar pathway, there are common biosynthetic genes (NT, nucleotidylyltransferase; 4,6-DH, 4,6-dehydratase; GT, glycosyltransferase; blue arrows) and specific biosynthetic genes (here: 2,3-DH, 2,3-dehydratase; 3-KR, 3-ketoreductase; 5-E, 5-epimerase; 4-KR, 4-ketoreductase; O3-MT, O3-methyltransferase; brown arrows). Sugar groups are indicated in red. Abbreviations: Glc1P, D-glucose-1-phosphate; PKS, polyketide synthase; TDP-Glc, 1-TDP-D-glucose.
